# [6]-Gingerol
KEGG compound C10462
Also called: (S)-(+)-[6]Gingerol; 6-Gingerol

[Properties]
- Formula: C17H26O4
- Exact mass: 294.1831
- Mol weight: 294.39

[Reactions]
- 1-Dehydro-[6]-gingerdione <=> [6]-Gingerol (R08800)
- 1-(3,4-Dihydroxyphenyl)-5-hydroxy-3-decanone + S-Adenosyl-L-methionine <=> [6]-Gingerol + S-Adenosyl-L-homocysteine (R08804, EC 2.1.1.-)

[Pathways]
- Stilbenoid, diarylheptanoid and gingerol biosynthesis (map00945)
- Biosynthesis of secondary metabolites (map01110)

[Classification]
- Lipids > PK  Polyketides > PK15 Phenolic lipids > PK1502 Alkyl catechols and derivatives
- Phytochemical compounds > Shikimate / acetate-malonate pathway derived compounds > Others > Zingiber derived compounds
- Secondary metabolites in pathway maps [br08011.html] > Biosynthetic pathways and modules of secondary metabolites

[Cross-references]
- CAS: 23513-14-6
- PubChem: 12645
- ChEBI: 10136
- KNApSAcK: C00002748
- J-GLOBAL: J46.683B
